Left side:
- (3R)-hydroxyoctanoyl-CoA [(R)-3-hydroxyoctanoyl-CoA(4−)]: CHEBI:74279; formula C29H46N7O18P3S, charge -4; SMILES CCCCC[C@@H](O)CC(=O)SCCNC(=O)CCNC(=O)[C@H](O)C(C)(C)COP(=O)([O-])OP(=O)([O-])OC[C@H]1O[C@@H](n2cnc3c(N)ncnc32)[C@H](O)[C@@H]1OP(=O)([O-])[O-]
- NADP(+) [NADP(3−)]: CHEBI:58349; formula C21H25N7O17P3, charge -3; SMILES NC(=O)c1ccc[n+]([C@@H]2O[C@H](COP(=O)([O-])OP(=O)([O-])OC[C@H]3O[C@@H](n4cnc5c(N)ncnc54)[C@H](OP(=O)([O-])[O-])[C@@H]3O)[C@@H](O)[C@H]2O)c1
Right side:
- 3-oxooctanoyl-CoA [3-oxooctanoyl-CoA(4−)]: CHEBI:62619; formula C29H44N7O18P3S, charge -4; SMILES CCCCCC(=O)CC(=O)SCCNC(=O)CCNC(=O)[C@H](O)C(C)(C)COP(=O)([O-])OP(=O)([O-])OC[C@H]1O[C@@H](n2cnc3c(N)ncnc32)[C@H](O)[C@@H]1OP(=O)([O-])[O-]
- NADPH [NADPH(4−)]: CHEBI:57783; formula C21H26N7O17P3, charge -4; SMILES NC(=O)C1=CN([C@@H]2O[C@H](COP(=O)([O-])OP(=O)([O-])OC[C@H]3O[C@@H](n4cnc5c(N)ncnc54)[C@H](OP(=O)([O-])[O-])[C@@H]3O)[C@@H](O)[C@H]2O)C=CC1
- H(+) [hydron]: CHEBI:15378; formula H, charge 1; SMILES [H+]
Reaction SMILES (left to right): CCCCC[C@@H](O)CC(=O)SCCNC(=O)CCNC(=O)[C@H](O)C(C)(C)COP(=O)([O-])OP(=O)([O-])OC[C@H]1O[C@@H](N2C=NC3=C2N=CN=C3N)[C@H](O)[C@@H]1OP(=O)([O-])[O-].NC(=O)C1=CC=C[N+]([C@@H]2O[C@H](COP(=O)([O-])OP(=O)([O-])OC[C@H]3O[C@@H](N4C=NC5=C4N=CN=C5N)[C@H](OP(=O)([O-])[O-])[C@@H]3O)[C@@H](O)[C@H]2O)=C1>>CCCCCC(=O)CC(=O)SCCNC(=O)CCNC(=O)[C@H](O)C(C)(C)COP(=O)([O-])OP(=O)([O-])OC[C@H]1O[C@@H](N2C=NC3=C2N=CN=C3N)[C@H](O)[C@@H]1OP(=O)([O-])[O-].NC(=O)C1=CN([C@@H]2O[C@H](COP(=O)([O-])OP(=O)([O-])OC[C@H]3O[C@@H](N4C=NC5=C4N=CN=C5N)[C@H](OP(=O)([O-])[O-])[C@@H]3O)[C@@H](O)[C@H]2O)C=CC1.[H+]
Status: approved, chemically balanced.

Enzymes curated in Swiss-Prot (2 proteins, 2 organisms):
- Mycobacterium tuberculosis (strain ATCC 25618 / H37Rv): mabA, 3-oxoacyl-[acyl-carrier-protein] reductase MabA (P9WGT3; physiological direction right-to-left; experimental; PMID:11932442)
- Mycolicibacterium smegmatis (strain ATCC 700084 / mc(2)155) (Mycobacterium smegmatis): mabA, 3-oxoacyl-[acyl-carrier-protein] reductase MabA (P71534; physiological direction right-to-left; experimental; PMID:29717709)

Literature: PMID:11932442

These participants make up RHEA:45844: (3R)-hydroxyoctanoyl-CoA + NADP(+) = 3-oxooctanoyl-CoA + NADPH + H(+)
Gene Ontology function: GO:0018454 acetoacetyl-CoA reductase activity
Specific form of: a (3R)-3-hydroxyacyl-CoA + NADP(+) = a 3-oxoacyl-CoA + NADPH + H(+) (RHEA:22256)
